# CaMK2

Organism: Bos taurus
Source: iPTMnet
Note: the organism is that of the substrates

Substrates (phosphorylation sites) (3):
- CREB1 (cAMP responsive element binding protein 1): S117 (UniProt); PMID 11752053
- SYN1 (synapsin I): S568 (UniProt); S605 (UniProt); PMID 3118371
- TH (tyrosine hydroxylase): S19 (UniProt); S40 (UniProt); PMID 8096628
